Possible Homo sapiens genes, matched automatically to the figure's text: EPHB2, MAPK1, MAPK3, AKT1, PTK2B, AKT2, AKT3, PRKAA1, PRKAA2, PRKAB1, PRKAB2, PRKAG1, PRKAG2, PRKAG3, RHEB, RHEBP1, MTG1, AKT1S1, MTOR, RPTOR, EIF4EBP1

Caption: mTORC1 is a large multiprotein complex containing mTOR and Raptor, which phosphorylates and activates S6 kinase-1, an activator of protein synthesis, and phosphorylates and inactivates initiation factor 4E-binding protein-1 (4E-BP1), an inhibitor of protein synthesis. Binding of the active GTP-bound form of the small G protein Rheb recruits mTORC1 to the lysosome, where it is activated. Growth factors activate the protein kinase B/Akt pathway and the Erk pathway, and both of those protein kinases phosphorylate the TSC2 component of the TSC1:TSC2 complex, inhibiting its Rheb-GAP activity and thus activating mTORC1. PKB/Akt also phosphorylates PRAS40, relieving its inhibitory effect on mTORC1. On the other hand AMPK, activated in response to energy stress, phosphorylates TSC2, enhancing its Rheb-GAP activity, as well as Raptor, with both effects inhibiting mTORC1.
Paper: AMP-activated protein kinase: a key regulator of energy balance with many roles in human disease. D. Grahame Hardie. J Intern Med. ;276(6):543-559. PMC5705060, F5
Pathway figure: AMP-activated protein kinase: a key regulator of energy balance with many roles in human disease
